ELOVL3, ELOVL fatty acid elongase 3 (Homo sapiens)
==================================================

Lipid-related gene in the LIPID MAPS Proteome Database (LMP001872). Gene ID 83401. UniProt Q9HB03.

Synonyms: CIG-30; CIG30
Alternate names: elongation of very long chain fatty acids protein 3; ELOVL FA elongase 3; 3-keto acyl-CoA synthase ELOVL3; cold-inducible glycoprotein of 30 kDa; very-long-chain 3-oxoacyl-CoA synthase 3; elongation of very long chain fatty acids (FEN1/Elo2, SUR4/Elo3, yeast)-like 3
Map Location: 10q24.32
EC Number: 2.3.1.199
Summary: This gene encodes a protein that belongs to the GNS1/SUR4 family. Members of this family play a role in elongation of long chain fatty acids to provide precursors for synthesis of sphingolipids and ceramides. [provided by RefSeq, Jul 2013]
Catalytic Activity: A very-long-chain acyl-CoA + malonyl-CoA = CoA + a very-long-chain 3-oxoacyl-CoA + CO(2).
Function: Condensing enzyme that elongates saturated and monounsaturated very long chain fatty acids (VLCFAs). Highest activity toward C18 acyl-CoAs, especially C18:0 acyl-CoAs.
Ptm: N-Glycosylated.
Similarity: Belongs to the ELO family.
Subcellular Location: Endoplasmic reticulum membrane ; Multi-pass membrane protein .
Tissue Specificity: Testis.
KEGG pathways: Fatty acid elongation
Reactome pathways: REV-ERBA represses gene expression; Synthesis of very long-chain fatty acyl-CoAs
GO function: transferase activity (IEA)
GO process: cellular lipid metabolic process (TAS); fatty acid elongation, monounsaturated fatty acid (IDA); fatty acid elongation, polyunsaturated fatty acid (IDA); fatty acid elongation, saturated fatty acid (IDA); long-chain fatty-acyl-CoA biosynthetic process (TAS); small molecule metabolic process (TAS); triglyceride biosynthetic process (TAS); very long-chain fatty acid biosynthetic process (IDA)
GO component: endoplasmic reticulum (IDA); endoplasmic reticulum membrane (TAS); integral component of membrane (IEA)
Domains: ELO family